Organism: Homo sapiens
Source: DisGeNet, disease

Members (597):
AAAS, ABCC4, ABCG5, ABO, ABR, ACE, ACHE, ACRBP, ACSL4, ACSM3, ADAM28, ADAM9, ADAMTS8, ADI1, ADRB2, AGR2, AHCYL2, AHR, AKAP13, AKR1C3, AKT1, ALAD, ALDH1A2, ALOXE3, AMACR, ANTXR2, ANXA1, ANXA3, ANXA4, AOX1, APC, APEX1, APPL2, AR, ARG2, ARHGEF5, ARID1A, ARID2, ARID4A, ARL6IP1, ASH1L, ASZ1, ATAD3A, ATF3, ATM, ATP7B, ATR, AURKA, AZGP1, B2M
B4GALT4, BAD, BAP1, BAX, BAZ2A, BCAS1, BCL2, BGLAP, BMP7, BMPR1B, BNIP3, BRAF, BRCA1, BRCA2, BRD4, BRPF1, CALCA, CALR, CAMKK2, CAPNS1, CASP9, CASZ1, CAV1, CAV2, CBR1, CBX1, CCHCR1, CCND1, CCND2, CD82, CD9, CDC27, CDH1, CDH12, CDH13, CDK12, CDK2AP2, CDKN1A, CDKN1B, CELF2, CHD1, CHD3, CHD6, CHD7, CHEK2, CHST14, CIZ1, CLDN3, CLDN7, CLDN9
CLIC4, CLPTM1L, CLU, CNN3, CNOT3, COL15A1, COL5A1, COL5A3, COMT, CPNE3, CREB3L4, CREBBP, CREG1, CRYAB, CRYL1, CSRP1, CST1, CST6, CTBP2, CTCF, CTNNB1, CTSB, CTSD, CUL3, CX3CL1, CXCL12, CXCL8, CYP11B2, CYP17A1, CYP19A1, CYP1A1, CYP1B1, CYP2A6, CYP2C18, CYP2C19, CYP2E1, CYP3A4, CYP3A43, CYP3A5, CYP7B1, DAB2IP, DAG1, DCAF6, DCXR, DDR1, DEFB1, DEGS1, DHDH, DHX30, DIABLO
DNAJC10, DNAJC3, DNASE1L2, DNMT1, DNMT3B, EAF2, EFEMP2, EGF, EGFR, EGR1, EHBP1, EHF, EHHADH, EI24, EIF2AK2, EIF3A, EIF3H, ELAC2, EMP1, EMP3, ENPP5, EPCAM, EPHX1, EPRS1, EPS8L3, ERBB2, ERBB3, ERCC2, ERF, ERG, ERP29, ERP44, ESR1, ESR2, ETV1, ETV3, ETV4, ETV5, EWSR1, EZH2, EZR, FAF2, FASLG, FBLN1, FBLN5, FBXO44, FGF10, FGF2, FGFR4, FHIT
FOLH1, FOXA1, FOXA3, FOXC1, FOXO1, FOXP4, GADD45A, GALNT3, GCNT1, GDF15, GGT1, GHR, GJA1, GNG5, GNMT, GOLGA4, GPX3, GRB7, GREB1, GRHPR, GRPR, GSK3B, GSTA1, GSTCD, GSTK1, GSTM1, GSTM3, GSTO1, GSTP1, GSTT1, GUCD1, H2BC7, H4C4, HAO1, HBG1, HBG2, HDAC6, HERPUD1, HIF1A, HIP1, HMGN5, HMOX1, HNF1B, HNRNPH1, HOXB13, HOXB9, HOXD3, HPGD, HPN, HRAS
HSD17B1, HSD17B3, HSD3B1, HSD3B2, HSP90AB1, HSP90B1, HSPA1A, ICAM1, ID3, IDH1, IGF1, IGF2R, IGFBP3, IGFBP6, IGFBP7, IGSF5, IL10, IL16, IL17RC, IL17RD, IL18, IL1RN, IL2, IL24, IL27, IL6, IL6ST, INS, INTS4, IRAK4, IRS1, ITGB3, ITPR1, ITSN1, ITSN2, IVNS1ABP, JADE2, JAK1, JAK2, JAZF1, JUP, KAT6A, KDELR1, KDM6A, KEAP1, KLF15, KLF6, KLK2, KLK3, KLK5
KLKP1, KMT2A, KMT2C, KMT2D, KRAS, LAMB2, LAMC1, LCE2B, LDAH, LDHB, LEP, LIFR, LMTK2, LPAR1, LPL, LRP1B, LRP2, LZTS1, M6PR, MAD1L1, MAP3K1, MAP3K7, MAPK3, MATN4, MBD1, MBD2, MBTPS1, MC2R, MDM2, MED12, MET, MGA, MIF, MLH1, MME, MMP13, MMP9, MPO, MSH3, MSMB, MSR1, MT2A, MTAP, MTHFR, MUC4, MXI1, MYBBP1A, MYC, MYCL, MYH14
NAGK, NAGLU, NAT1, NAT2, NBN, NCOA1, NCOA2, NCOA3, NCOA7, NCOR1, NDRG1, NDST2, NDST4, NFE2L2, NFIC, NGFR, NIPAL3, NKX3-1, NOS3, NOX3, NPPA, NPR3, NQO1, NR3C1, NRP1, NUCB2, OGG1, OLFM1, P4HB, PAK6, PALB2, PAQR4, PARD3, PARP1, PATJ, PAWR, PAX6, PCDH11Y, PCDH8, PDE4D, PDHA1, PDIA3, PDP1, PDS5A, PDZK1, PDZK1IP1, PENK, PGAM2, PGRMC1, PHGDH
PIGP, PIK3CA, PIK3CB, PIK3CD, PIK3R1, PIK3R2, PITX3, PKP3, PLAU, PLAUR, PLEK2, PML, PMS1, PODXL, PON1, PPARA, PPFIBP2, PPL, PPP2R2A, PPP3CA, PRDX2, PRKACB, PRKCZ, PRKDC, PRNP, PRRX1, PRSS8, PSCA, PSMC3IP, PTEN, PTGS2, PTHLH, PTPRC, PTPRK, PTRH2, PYHIN1, QARS1, RAB4B, RAD23B, RAG1, RALBP1, RASD1, RB1, REC8, RFK, RFX6, RGMB, RLIM, RLN2, RNASE4
RNASEL, RNF130, RNF31, RNF43, ROBO1, ROBO2, RPL10, RPL11, RPL12, RPN2, RPRD2, RPS19, RRAS, RUNX1, RXRA, SAMD9, SDF2L1, SELENOP, SELENOS, SENP6, SERINC3, SERPINA3, SERPINB10, SERPINE1, SERPINF1, SESN3, SETD2, SETDB1, SF3B1, SHBG, SIL1, SIRT1, SLC12A2, SLC22A3, SLC26A4, SLC31A1, SLC39A1, SLC4A2, SLC5A5, SLC7A1, SMARCA1, SMARCAD1, SOD2, SOX2, SP5, SPATA18, SPEN, SPINK1, SPINK5, SPOCK1
SPON2, SPOP, SRD5A1, SRD5A2, SSBP2, SSR2, SSX2, ST14, STAB2, STARD10, STARD3, STAT3, STEAP4, STMN1, SULT1A1, SULT1E1, SULT2A1, SULT2B1, SURF4, TAF1L, TAP1, TBC1D2, TBL1XR1, TBX3, TBXAS1, TCEAL7, TCN2, TCP1, TERT, TET2, TGFA, TGFB1, TGFBR2, THYN1, TIMP4, TIRAP, TJP3, TLR4, TLR5, TLR6, TMEFF2, TMF1, TMOD1, TMPRSS2, TMSB4X, TNFRSF10A, TNFRSF21, TNFSF10, TOM1L1, TOP2A
TP53, TPBG, TPD52, TPD52L1, TPP1, TPT1, TRAF1, TRPM4, TST, TTC9C, TXNDC5, TXNRD2, TYMS, U2AF1, UCK2, UCP3, UGT2B15, UGT2B17, UMPS, UNC13D, USO1, USP28, USP7, UXT, VAV3, VDR, VEGFA, VIM, VIP, VPS52, WAC, WASF3, WNT10B, WNT4, XPO1, XRCC1, ZBED1, ZBTB16, ZBTB20, ZBTB7A, ZFAND5, ZFHX3, ZFP36L2, ZIC2, ZMYM3, ZNF160, ZNF292

Category: Prostatic Neoplasms